Reaction: O2 + 4-Hydroxyphenylacetate <-> H2O + 3,4-Dihydroxyphenylacetate (SABIO-RK)

Agaricus bisporus: monophenol monooxygenase (EC 1.14.18.1).
  - 4-Hydroxyphenylacetate + O2 => H2O + 3,4-Dihydroxyphenylacetate; rate law Michaelis-Menten; pH 6.8, 25 °C; Km(4-Hydroxyphenylacetate) 0.00191 ± 8e-05 M, kcat 44.3 ± 1.5 s^-1, Vmax 1.683e-07 ± 1.167e-08 M s^-1, kcat/Km(4-Hydroxyphenylacetate) 2.3e+04 ± 2000 M^-1 s^-1, concentration(unknown compound) 3.8e-09 M